Pathway figure: Mechanistic diagram of the Nrf-2/AREs signaling pathway
Paper: Interactions Between Ferroptosis and Oxidative Stress in Ischemic Stroke. Daohang Liu, et al. Antioxidants (Basel). 2024 Nov;13(11). PMC11591163, F3
Automatic matches of the figure's words to Homo sapiens gene names (unchecked): KEAP1, CUL3, PRDX6, NQO1, AKR1B1

Caption: Mechanistic diagram of the Nrf-2/AREs signaling pathway. The first step is that the activation of the Nrf-2/AREs signaling pathway is initially attacked by the electrophile during ischemia and reperfusion. The cys assembles on Keap-1 as the redox sensor induces a conformational change that facilitates enhanced separation from Nrf-2 as ischemia and reperfusion upset the neuronal homeostatic balance. This partition stimulates the translocation of Nrf-2 from the cytoplasm into the nucleus, binding to sMaf and regulating the transcription of HO-1, Prdx-6, NQO-1, and AKR1B1, among others
